Organism: Homo sapiens
Source: HGNC, mainclass

Members (5):
1. TUBGCP2, TUBGCP3, TUBGCP4, TUBGCP5, TUBGCP6

Category: Tubulin gamma complex component family